Organism: Bos taurus
Type: enzyme
General function: Involved in receptor activity

Associated metabolites
Progesterone

Protein: Progestin and adipoQ receptor family member IX (gene PAQR9, UniProt Q0II88, BMDBP01628)